Reaction: acetylsalicylate (MNXM3526) [side 1] = acetylsalicylate (MNXM3526) [side 2]
Mass and charge balanced. Transport between compartments.
Compounds:
- acetylsalicylate (MNXM3526; chebi:13719), C9H7O4, charge -1, SMILES CC(=O)OC1=CC=CC=C1C(=O)[O-]

The same reaction in each source database:
- ModelSEED: Aspirin [outside] = Aspirin [inside]

Names: transport of salicylacetate [extraorganism-cytosol](passive); TRANS-RXN-CPDIM-6114; transport of salicylacetate (passive)

Source identifiers: ModelSEED rxn12410
MetaNetX MNXR136978
